Olfr586 (MGI:MGI:3030420)
GO-CAM causal activity model. Organism: Mus musculus.

Annotated activities:
- Or51a5 acts causally upstream of or within G protein-coupled receptor signaling pathway [sequence alignment: PMID 14611657]
- Or51a5 acts causally upstream of or within sensory perception of smell [sequence alignment: PMID 14611657]
- Or51a5 has olfactory receptor activity [sequence alignment: PMID 14611657]
Other statements:
- Or51a5 (located in membrane) [sequence alignment: PMID 14611657]